Dichlorvos
Bos taurus, Comparative Toxicogenomics Database, MeSH D004006

Dichlorvos results in decreased activity of protein:
- ACHE, BCHE (PMID 1609493)
- CA2 (PMID 22561108)

Dichlorvos analog results in decreased activity of protein:
- CEL (PMID 16449251)

Interactions in context:
- pralidoxime inhibits the reaction [Dichlorvos results in decreased activity of ACHE protein] (PMID 3421541)
- [[Protons results in decreased degradation of Trichlorfon] which results in decreased chemical synthesis of Dichlorvos] which results in increased activity of ACHE protein (PMID 235931)
- pralidoxime inhibits the reaction [Dichlorvos results in decreased activity of BCHE protein] (PMID 3421541)
- Dichlorvos inhibits the reaction [POMC protein modified form results in increased chemical synthesis of Adrenal Cortex Hormones] (PMID 2993719)
